lavender oil
Mus musculus, Comparative Toxicogenomics Database, MeSH C045718

Lavender oil results in decreased expression of mRNA:
- Hsd17b3, Star (PMID 30409133)

Interactions in context:
- lavender oil inhibits the reaction [Malathion results in decreased expression of CAT protein] (PMID 30409133)
- lavender oil inhibits the reaction [Malathion results in decreased expression of CYP11A1 mRNA] (PMID 30409133)
- lavender oil inhibits the reaction [Malathion results in decreased expression of HSD17B3 mRNA] (PMID 30409133)
- lavender oil inhibits the reaction [TNF protein results in increased expression of ICAM1 mRNA] (PMID 29276222)
- lavender oil inhibits the reaction [TNF protein results in increased expression of and affects the localization of RELA protein modified form] (PMID 29276222)
- lavender oil inhibits the reaction [TNF protein results in increased expression of SELE mRNA] (PMID 29276222)
- lavender oil inhibits the reaction [TNF protein results in increased expression of SELE protein] (PMID 29276222)
- lavender oil inhibits the reaction [TNF protein results in increased expression of SELP protein] (PMID 29276222)
- lavender oil inhibits the reaction [Malathion results in decreased expression of SOD1 protein] (PMID 30409133)
- lavender oil inhibits the reaction [Malathion results in decreased expression of SOD2 protein] (PMID 30409133)
- lavender oil inhibits the reaction [Malathion results in decreased expression of STAR mRNA] (PMID 30409133)
- lavender oil inhibits the reaction [TNF protein results in increased expression of VCAM1 mRNA] (PMID 29276222)

Effects on cell and tissue processes:
- lavender oil inhibits the reaction [Malathion results in decreased cell redox homeostasis], in Epididymis (PMID 30409133)
- lavender oil inhibits the reaction [Malathion results in decreased cell redox homeostasis], in Testis (PMID 30409133)
- lavender oil inhibits the reaction [[Malathion results in decreased cell redox homeostasis] which results in decreased abundance of Sulfhydryl Compounds], in Epididymis (PMID 30409133)
- lavender oil inhibits the reaction [[Malathion results in decreased cell redox homeostasis] which results in decreased abundance of Sulfhydryl Compounds], in Testis (PMID 30409133)
- lavender oil inhibits the reaction [Malathion results in increased lipid oxidation], in Epididymis (PMID 30409133)
- lavender oil inhibits the reaction [Malathion results in increased lipid oxidation], in Testis (PMID 30409133)
- lavender oil inhibits the reaction [[Malathion results in increased lipid oxidation] which results in increased abundance of Malondialdehyde], in Epididymis (PMID 30409133)
- lavender oil inhibits the reaction [[Malathion results in increased lipid oxidation] which results in increased abundance of Malondialdehyde], in Testis (PMID 30409133)
- lavender oil inhibits the reaction [Malathion results in increased negative regulation of flagellated sperm motility], in Epididymis (PMID 30409133)
- lavender oil inhibits the reaction [Malathion results in increased negative regulation of glutathione peroxidase activity], in Epididymis (PMID 30409133)
- lavender oil inhibits the reaction [Malathion results in increased negative regulation of glutathione peroxidase activity], in Testis (PMID 30409133)
- lavender oil inhibits the reaction [Malathion results in increased negative regulation of organ growth], in Testis (PMID 30409133)
- lavender oil inhibits the reaction [Malathion results in increased negative regulation of organ growth], in Epididymis (PMID 30409133)
- lavender oil inhibits the reaction [Malathion results in increased negative regulation of superoxide dismutase activity], in Epididymis (PMID 30409133)
- lavender oil inhibits the reaction [Malathion results in increased negative regulation of superoxide dismutase activity], in Testis (PMID 30409133)
- lavender oil inhibits the reaction [Malathion results in increased negative regulation of testosterone secretion], in Serum (PMID 30409133)
- lavender oil inhibits the reaction [Malathion results in increased positive regulation of cell death], in Epididymis, Spermatozoa (PMID 30409133)
- lavender oil inhibits the reaction [Malathion results in increased positive regulation of hydrogen peroxide biosynthetic process], in Epididymis (PMID 30409133)
- lavender oil inhibits the reaction [Malathion results in increased positive regulation of hydrogen peroxide biosynthetic process], in Testis (PMID 30409133)
- lavender oil results in increased positive regulation of protein import into nucleus, in Brain, Endothelial Cells, Cell Line, Transformed (PMID 29276222)
- [lavender oil results in increased positive regulation of protein import into nucleus] which affects the localization of RELA protein modified form, in Brain, Endothelial Cells, Cell Line, Transformed (PMID 29276222)
- lavender oil inhibits the reaction [Malathion results in decreased spermatid development], in Testis, Spermatids (PMID 30409133)
- lavender oil inhibits the reaction [Malathion results in decreased spermatogenesis], in Epididymis, Spermatozoa (PMID 30409133)
- lavender oil inhibits the reaction [Malathion results in increased sperm DNA decondensation], in Spermatozoa (PMID 30409133)
